Relations of Homo sapiens GFOD2 in Comparative Toxicogenomics Database, through Pathway Commons

GFOD2 is affected by 17beta-estradiol [PMID 22574217]; Arsenic [PMID 25304211]; Lactic Acid [PMID 30851411]; aristolochic acid A [PMID 33212167]; atrazine [PMID 22378314]; cadmium dichloride [PMID 21457566]; copper(II) sulfate [PMID 19549813]; cyclosporin A [PMID 20106945]; diazinon [PMID 22964155]; gallic acid [PMID 34408198]; leflunomide [PMID 28988120]; sodium arsenite [PMID 29319823]; urethane [PMID 28818685].